Approaches to turn a “cold tumor” into a “hot tumor”
Turning cold tumors into hot tumors by improving T-cell infiltration. Yuan-Tong Liu, et al. Theranostics. 2021;11(11):5365-5386. PMC8039952, Figure 4

Approaches to turn a “cold tumor” into a “hot tumor”. Some representative approaches that lead to increased T-cell infiltration and improved efficacy of immune checkpoint inhibitors are highlighted here. (A) Oncolytic viruses, local thermal ablation therapy (e.g., radiofrequency ablation), chemotherapy, and radiotherapy are all capable of inducing immunogenic cell death (ICD) to promote T-cell priming and activation. Local administration of immune adjuvants such as TLR agonists promotes the activation of dendritic cells (DCs). Epigenetic modification inhibitors can promote T-cell priming by increasing the expression of tumor antigens and by restoring antigen processing and presentation mechanisms. (B) Cancer vaccines and adoptive cellular therapies, such as CAR-T cells, can promote the expansion of tumor-specific T lymphocytes. (C) Intrinsic oncogenic pathway inhibitors, epigenetic modification inhibitors, antiangiogenic therapies, TGFβ inhibitors, and CXCR4 inhibitors promote T-cell trafficking and enable T cells to infiltrate the tumor more effectively.

Text mining of the figure suggests these Homo sapiens genes: DCT, CD86, CD28, CD80, CXCR4
